# MAPK13 (mitogen-activated protein kinase 13)

Organism: Homo sapiens
Source: iPTMnet

Substrates (phosphorylation sites) (12):
- RCSD1 (RCSD domain containing 1): S108 (UniProt); PMID 15850461
- MAPT (microtubule associated protein tau): S202 (neXtProt); S235 (neXtProt); S396 (neXtProt); S404 (neXtProt); S422 (neXtProt); T153 (neXtProt); T205 (neXtProt); T212 (neXtProt); T217 (neXtProt); T50 (neXtProt); T69 (neXtProt); PMID 15632108, 10620503, 16987243
- NFATC4 (nuclear factor of activated T cells 4): S168 (neXtProt); S170 (neXtProt); PMID 11997522
- TP53 (tumor protein p53): S33 (SIGNOR); S46 (SIGNOR); PMID 10581258
- MAFA (MAF bZIP transcription factor A): S336 (neXtProt); T134 (neXtProt); T57 (neXtProt); PMID 15963504
- DLG4 (discs large MAGUK scaffold protein 4): T287 (neXtProt); PMID 14741046
- KRT8 (keratin 8): S74 (SIGNOR); PMID 11788583
- MAPKAPK5 (MAPK activated protein kinase 5): T182 (neXtProt); PMID 9628874
- PRKD1 (protein kinase D1): S208 (neXtProt); S249 (neXtProt); S397 (neXtProt); S401 (neXtProt); S742 (neXtProt); S397 (UniProt); S401 (UniProt); PMID 19135240
- CCND3 (cyclin D3): T283 (neXtProt); PMID 15326477
- EEF2K (eukaryotic elongation factor 2 kinase): S359 (HPRD); S396 (HPRD); S359 (neXtProt); S396 (neXtProt); S359 (SIGNOR); S359 (UniProt); PMID 11500363, 12171600, 18337751
- STMN1 (stathmin 1): S25 (neXtProt); S38 (neXtProt); S25 (SIGNOR); S38 (SIGNOR); PMID 16110469, 9731215, 8125092, 8325880
